D-alanine biosynthesis in Alcanivorax borkumensis (strain ATCC 700651 / DSM 11573 / NCIMB 13689 / SK2)

Class: Amino-acid biosynthesis

Sub-pathway: D-alanine from L-alanine
Step 1 of 1: Alanine racemase, gene alr (ABO_2186), UniProt Q0VMG4, EC 5.1.1.1
  L-alanine = D-alanine [RHEA:20249]
  Cofactors: pyridoxal 5'-phosphate
  Evidence for the pathway: by sequence model
